MNXR153882: Transport of 2-Hydroxy-Glutarate, Extracellular

Reaction: 2-hydroxyglutarate [side 1] = 2-hydroxyglutarate [side 2]
Mass and charge balanced. Transport between compartments.
Compounds:
- 2-hydroxyglutarate (MNXM1101251; chebi:11596), C5H6O5, charge -2, SMILES O=C([O-])CCC(O)C(=O)[O-]

The same reaction in each source database:
- BiGG 2HYDOGte (Transport of 2-Hydroxy-Glutarate, Extracellular): 2-Hydroxy-Glutarate [extracellular] = 2-Hydroxy-Glutarate [cytosol]
- VMH 2HYDOGte: 2-hydroxyglutarate [cytosol] => 2-hydroxyglutarate [extracellular]
